Abcc5 (MGI:MGI:1351644)
Organism: Mus musculus
Type: Gene Ontology causal activity model

Other statements:
- Abcc5 (located in membrane) [sequence orthology: GO_REF:0000008]